Pathway: dimethylallyl diphosphate biosynthesis
Organism: Campylobacter jejuni subsp. jejuni serotype O:23/36 (strain 81-176)

Class: Isoprenoid biosynthesis

Sub-pathway: dimethylallyl diphosphate from (2E)-4-hydroxy-3-methylbutenyl diphosphate
Step 1 of 1: 4-hydroxy-3-methylbut-2-enyl diphosphate reductase, gene ispH (CJJ81176_0903), UniProt A1VZM8, EC 1.17.7.4
  isopentenyl diphosphate + 2 oxidized [2Fe-2S]-[ferredoxin] + H2O = (2E)-4-hydroxy-3-methylbut-2-enyl diphosphate + 2 reduced [2Fe-2S]-[ferredoxin] + 2 H(+) [RHEA:24488]
  dimethylallyl diphosphate + 2 oxidized [2Fe-2S]-[ferredoxin] + H2O = (2E)-4-hydroxy-3-methylbut-2-enyl diphosphate + 2 reduced [2Fe-2S]-[ferredoxin] + 2 H(+) [RHEA:24825]
  Cofactors: [4Fe-4S] cluster
  Function: Catalyzes the conversion of 1-hydroxy-2-methyl-2-(E)-butenyl 4-diphosphate (HMBPP) into a mixture of isopentenyl diphosphate (IPP) and dimethylallyl diphosphate (DMAPP). Acts in the terminal step of the DOXP/MEP pathway for isoprenoid precursor biosynthesis.
  Evidence for the pathway: by sequence model
